Bordbar2011_MultiTissueType_MetabolicNetwork (BioModels MODEL1111070003): genome-scale metabolic model of Homo sapiens
Publication: PMID 22041191
This model is from the article:
A multi-tissue type genome-scale metabolic network for analysis of whole-body systems physiology.
Bordbar A, Feist AM, Usaite-Black R, Woodcock J, Palsson BO, Famili I. BMC Syst Biol. 2011 Oct 31;5(1):180. 22041191 ,
Genome-scale metabolic reconstructions provide a biologically meaningful mechanistic basis for the genotype-phenotype relationship. The global human metabolic network, termed Recon 1, has recently been reconstructed allowing the systems analysis of human metabolic physiology and pathology. Utilizing high-throughput data, Recon 1 has recently been tailored to different cells and tissues, including the liver, kidney, brain, and alveolar macrophage. These models have shown utility in the study of systems medicine. However, no integrated analysis between human tissues has been done. RESULTS:
To describe tissue-specific functions, Recon 1 was tailored to describe metabolism in three human cells: adipocytes, hepatocytes, and myocytes. These cell-specific networks were manually curated and validated based on known cellular metabolic functions. To study intercellular interactions, a novel multi-tissue type modeling approach was developed to integrate the metabolic functions for the three cell types, and subsequently used to simulate known integrated metabolic cycles. In addition, the multi-tissue model was used to study diabetes: a pathology with systemic properties. High-throughput data was integrated with the network to determine differential metabolic activity between obese and type II obese gastric bypass patients in a whole-body context. CONCLUSION:
The multi-tissue type modeling approach presented provides a platform to study integrated metabolic states. As more cell and tissue-specific models are released, it is critical to develop a framework in which to study their interdependencies.

The model has 2208 reactions, 1771 metabolites and 0 genes. Metabolites by compartment: hepatocyte_cytosol 347, myocyte_cytosol 313, adipocyte_cytosol 294, hepatocyte_mitochondrion 173, myocyte_mitochondrion 160, adipocyte_mitochondrion 150, blood 83, extrasystem 78, myocyte_endoplasmic_reticulum 39, hepatocyte_endoplasmic_reticulum 35, hepatocyte_peroxisome 34, adipocyte_endoplasmic_reticulum 32, adipocyte_peroxisome 17, myocyte_peroxisome 16.

Subsystems (reactions, genes):
- Reactions with no subsystem: 1446, 0
- Transport reactions: 582, 0
- Exchange and demand reactions: 180, 0

Biomass reaction Biomass Demand, Human Adipocyte (biosynthetic GAM): 0.02142 L-Alanine + 0.01019 L-Arginine + 0.01146 L-Asparagine + 0.01146 L-Aspartate + 1.06415 ATP + 0.2784 Cholesterol + 9e-06 "cardiolipin, adipocyte" + 2.3e-05 CTP + 0.004265 L-Cysteine + 0.000244 dATP + 0.000163 dCTP + 0.000163 dGTP + 0.000244 dTTP + 3.2e-05 "Average fatty acid, human adipocyte" + 0.01407 L-Glutamine + 0.01407 L-Glutamate + 0.03261 Glycine + 0.000537 glycogen + 2.6e-05 GTP + 0.8183 H2O + 0.004687 L-Histidine + 0.01047 L-Isoleucine + 0.02076 L-Leucine + 0.01359 L-Lysine + 0.003172 L-Methionine + 0.000119 "Phosphatidylcholine, human adipoctye" + 5.9e-05 "phosphatidylethanolamine, human adipoctye" + 0.009515 L-Phenylalanine + 2e-06 "phosphatidyl-1D-myo-inositol, human adipocyte" + 0.01628 L-Proline + 2e-06 "Phosphatidylserine, human adipocyte" + 0.01353 L-Serine + 1.2e-05 "Sphingomyeline, adipocyte" + 0.01167 L-Threonine + 0.000815 "triglyceride, human adipoctye" + 0.001349 L-Tryptophan + 0.006359 L-Tyrosine + 1.4e-05 UTP + 0.01492 L-Valine => 1.06413 ADP + 1.06413 H+ + 1.06413 Phosphate + 0.000891 Diphosphate

Biomass reaction Biomass Demand, Human Myocyte (biosynthetic GAM): 0.683 L-Alanine + 0.3415 L-Arginine + 0.4326 L-Asparagine + 0.4326 L-Aspartate + 34.8281 ATP + 3e-06 "Cholesterol ester, myocyte" + 0.003572 Cholesterol + 1e-06 "cardiolipin, myocyte" + 0.0157 CTP + 0.1606 L-Cysteine + 0.00524 dATP + 0.003958 dCTP + 0.00405 dGTP + 0.005351 dTTP + 0.5379 L-Glutamine + 0.5379 L-Glutamate + 0.7627 Glycine + 0.14703 glycogen + 0.01596 GTP + 26.7763 H2O + 0.1935 L-Histidine + 0.3358 L-Isoleucine + 0.6603 L-Leucine + 0.6375 L-Lysine + 0.1423 L-Methionine + 7e-06 "phosphatidylcholine, human myocyte" + 4e-06 "phosphatidylethanolamine, human myocyte" + 0.2561 L-Phenylalanine + 1e-06 "phosphatidyl-1D-myo-inositol, human myocyte" + 0.4155 L-Proline + 1e-06 "Phosphatidylserine, human myocyte" + 0.3984 L-Serine + 1e-06 "Sphingomyeline, human myocyte" + 0.4269 L-Threonine + 6.9e-05 "Triglyceride, Human Myocyte" + 0.043 L-Tryptophan + 0.1651 L-Tyrosine + 0.009982 UTP + 0.4781 L-Valine => 34.8178 ADP + 34.8178 H+ + 34.8178 Phosphate + 0.0705 Diphosphate